SHE1 (SGD:S000000127)
GO-CAM causal activity model. Organism: Saccharomyces cerevisiae S288C.

Annotated activities:
- SHE1 has cytoskeletal motor inhibitor activity; input DYN1 [direct assay: PMID 23142046]
- SHE1 has dynein complex binding [direct assay: PMID 23142046]
- SHE1 has microtubule binding [direct assay: PMID 23142046]
- SHE1 acts in mitotic spindle elongation [mutant phenotype: PMID 18194531]
Other statements:
- SHE1 (located in cellular bud neck) [direct assay: PMID 17634282]
- SHE1 (located in microtubule cytoskeleton) [high throughput direct assay: PMID 14562095]
- SHE1 (located in mitotic spindle) [direct assay: PMID 17634282]
- SHE1 (located in nuclear microtubule) [direct assay: PMID 17634282]